Reaction: S-adenosyl-L-homocysteine + H(+) + 1,3,3'-tri-O-methyl-4alpha-mannobiose = S-adenosyl-L-methionine + 3,3'-di-O-methyl-4alpha-mannobiose
Mass and charge balanced.
Compounds:
- S-adenosyl-L-homocysteine (MNXM1102167; chebi:57856), C14H20N6O5S, charge 0, SMILES NC1=NC=NC2=C1N=CN2[C@@H]1O[C@H](CSCC[C@H]([NH3+])C(=O)[O-])[C@@H](O)[C@H]1O
- H(+) (MNXM1; mnx:PROTON), H, charge 1, SMILES [H+]
- 1,3,3'-tri-O-methyl-4alpha-mannobiose (MNXM748102; chebi:145746), C15H28O11, charge 0, SMILES CO[C@H]1O[C@H](CO)[C@@H](O[C@@H]2O[C@H](CO)[C@@H](O)[C@H](OC)[C@@H]2O)[C@H](OC)[C@@H]1O
- S-adenosyl-L-methionine (MNXM1363767; chebi:59789), C15H23N6O5S, charge 1, SMILES C[S+](CC[C@H]([NH3+])C(=O)[O-])C[C@H]1O[C@@H](N2C=NC3=C2N=CN=C3N)[C@H](O)[C@@H]1O
- 3,3'-di-O-methyl-4alpha-mannobiose (MNXM748101; chebi:145745), C14H26O11, charge 0, SMILES CO[C@@H]1[C@H](O)[C@@H](O[C@H]2[C@H](OC)[C@H](O)[C@@H](O)O[C@@H]2CO)O[C@H](CO)[C@H]1O

The same reaction in each source database:
- Rhea: 3,3'-di-O-methyl-4alpha-mannobiose + S-adenosyl-L-methionine = 1,3,3'-tri-O-methyl-4alpha-mannobiose + S-adenosyl-L-homocysteine + H(+)

Names: MMP 1-O-methyltransferase
EC numbers: 2.1.1.365 (MMP 1-O-methyltransferase)
Source identifiers: Rhea 62408
MetaNetX MNXR194082
